CDK7 (Homo sapiens): relations recorded in INOH
The pairs below are inferred automatically from reactions and complexes. Any citations are for those, not for the pair itself. Where INOH names a whole class, such as kinases, every member is listed, tested or not.

CDK7 changes the state of AKT1 [PMID 13678960, 15996891, 16303314]; AKT2 [PMID 13678960, 15996891, 16303314]; AKT3 [PMID 13678960, 15996891, 16303314].
CDK7 controls phosphorylation of AKT1 [PMID 15996891, 16303314]; AKT2 [PMID 15996891, 16303314]; AKT3 [PMID 15996891, 16303314].